# Coagulation factor XIIa complex
Organism: Homo sapiens
Complex Portal accession: CPX-6209
Also called: FXII complex; Coagulation factor F12 complex; FXIIa complex; Hageman factor
Assembly: Heterodimer

A serine-type endopeptidase complex of the intrinsic blood coagulation pathway (contact activation pathway) whose formation in the plasma membrane initiates the blood coagulation process by initiating the cell-surface assembly and propagation of the coagulation protease cascade. Cleaves Arg-|-Ile bonds in factor VII (P08709) and factor XI (P03951) by limited proteolysis to form active factors VIIa (CPX-6211) and XIa (CPX-6205). Also activates prekallikrein (P03952) to form kallikrein (CPX-6234), angiotensinogins (P01019) to form angiotensins and kininogen (P01042) to form bradykinin (P01042-PRO_0000006688). The coagulation pathway is terminated when fibrinogen is cleaved to fibrin which in turn polymerizes to produce a clot. Its zymogen form is activated by damaged cell surface and by limited proteolysis by thrombin (CPX-6222) and kallikrein (CPX-6234) to form active factor XIIa. Inhibited by SERPING1 (P05155), SERPINA1 (P01009) and SERPINE1 (P05121). Factor XII and kallikrein activate each other in a reciprocal reaction.

Properties: Unlike most coagulation factors, FXIIa doesn't directly bind calcium.

Gene Ontology: serine-type endopeptidase complex (GO:1905370); zymogen activation (GO:0031638); extracellular space (GO:0005615); blood coagulation, intrinsic pathway (GO:0007597); serine-type endopeptidase activity (GO:0004252); proteolysis (GO:0006508)

Components:
F12 processed chain (Coagulation factor XII, UniProt P00748-PRO_0000027833), 1 copy
F12 processed chain (Coagulation factor XII, UniProt P00748-PRO_0000027835), 1 copy

Disease: Congenital factor XII deficiency [MONDO:0009315]: an autosomal recessive systemic dysfunction of the hemostatic pathway, that is due to a defect in the coagulation factor XII (FXII or Hageman factor), and is either asymptomatic or characterized by a prolonged activated partial thromboplastin time and an increased risk for thromboembolism. FXII deficiency is strongly associated with primary recurrent abortions.; Hereditary angioedema type 3 (HAE 3) [MONDO:0012526]: a form of hereditary angioedema characterized by acute edema in subcutaneous tissues, viscera and/or the upper airway.
EC: 3.4.21.38
Reactome: R-HSA-158306
Evidence: biological system reconstruction evidence based on inference from background scientific knowledge used in manual assertion (ECO:0005547)
References: PMID 6793628, PMID 18725990, PMID 12524220